Functional profile of main vitamin D target genes
Common and personal target genes of the micronutrient vitamin D in primary immune cells from human peripheral blood. Andrea Hanel, et al. Sci Rep. 2020;10:21051. PMC7713372, F4

Functional profile of main vitamin D target genes. Schematic picture of a cell indicating the main location of the proteins encoded by the most responsive (cohort: FC > 16, personalized: FC > 8), common vitamin D target genes (A). Information based on the integrative database GeneCards (www.genecards.org) and literature allowed the classification of the encoded proteins into the functional groups “immune response”, “metabolism & transport” and “proliferation, differentiation & apoptosis”. SPIA pathway analysis was performed using vitamin D target genes identified based on the cohort approach (Fig. ) and the personalized approach (Fig. A). A Venn diagram indicates seven common pathways that are primarily based on the indicated supertarget genes (B). The orientation of vertical arrows indicates up- and down-regulated genes.

Text mining of the figure suggests these Homo sapiens genes: AQP9, CYP24A1, CYP27A1, FBP1, S100A9, SEMA6B, G0S2, THBS1, MPEG1, CCL24, TGFBI, STAB1, OSM, RASAL1, THBD, HBEGF, HLA-DRA, HLA-DRB1, LAMB3
